4-methyl-2-oxopentanoate (Homo sapiens): relations recorded in Recon X
Pathway Commons derived these pairs by rule from the database's reactions. Any PMIDs belong to those reactions, and may not test the pair.

4-methyl-2-oxopentanoate is produced from (R)-2-hydroxy-4-methylpentanoate [PMID 6434570, 6688766]; 2-oxoglutarate(2-) [PMID 6933702, 9165094, 11264579, 12269802, 16141215]; L-leucine [PMID 6933702, 9165094].
4-methyl-2-oxopentanoate is used to produce (R)-2-hydroxy-4-methylpentanoate [PMID 6434570, 6688766]; 2-oxoglutarate(2-) [PMID 6933702, 9165094, 11264579, 12269802, 16141215]; L-leucine [PMID 6933702, 9165094]; S(8)-(3-methylbutanoyl)dihydrolipoamide [PMID 11839747, 12387880, 15576032]; isovaleryl-CoA(4-) [PMID 1429740, 2188967, 2914958, 7918575, 10745006, 11839747 and 1 more].
4-methyl-2-oxopentanoate reacts with L-glutamate(1-) [PMID 6933702, 9165094, 11264579, 12269802, 16141215]; coenzyme A(4-) [PMID 1429740, 2188967, 2914958, 7918575, 10745006, 11839747 and 1 more]; lipoamide [PMID 11839747, 12387880, 15576032].